# CSTF complex
Type: complex
Organism: Homo sapiens
Identifier: SIGNOR-C441
Members: CSTF2, CSTF1, CSTF3

Curated causal relations that act on it:
1. CSTF1 (Cleavage stimulation factor subunit 1) is a component of CSTF complex (complex).
  Evidence (PMID 10669729; Homo sapiens): We therefore first identified regions of the CstF subunits, CstF-77, CstF-64, and CstF-50, required for interaction with each other.
2. CSTF2 (Cleavage stimulation factor subunit 2) is a component of CSTF complex (complex).
  Evidence (PMID 10669729; Homo sapiens): We therefore first identified regions of the CstF subunits, CstF-77, CstF-64, and CstF-50, required for interaction with each other.
3. CSTF3 (Cleavage stimulation factor subunit 3) is a component of CSTF complex (complex).
  Evidence (PMID 10669729; Homo sapiens): We therefore first identified regions of the CstF subunits, CstF-77, CstF-64, and CstF-50, required for interaction with each other.